EC 3.4.24.43: atroxase (BRENDA)
Reaction: Cleavage of His5-/-Leu, Ser9-/-His, His10-/-Leu, Ala14-/-Leu and Tyr16-/-Leu of insulin B chain
Class: Hydrolases > Acting on peptide bonds (peptidases) > Metalloendopeptidases
Synonyms: Atroxase (Crotalus atrox), Crotalus atrox fibrinogenase, Crotalus atrox nonhemorrhagic metalloendopeptidase

Protein:
- Crotalus atrox [Tu 2004]
- Western diamond rattlesnake; Crotalus atrox [Willis 1988, Baker 1995]

Natural substrates and products:
- nontoxic venom component, nonhemorrhagic endopeptidase; Crotalus atrox [Willis 1988]

Substrates and products:
- no hemorrhagic activity, no substrates are thrombin, synthetic substrate for thrombin S-2238; Crotalus atrox [Willis 1988]
- no hydrolysis of the synthetic substrate S-2238 for thrombin; Crotalus atrox [Tu 2004]
- Dimethylcasein + H2O -> ?; Crotalus atrox [Willis 1988]
- Fibrin + H2O -> ? (both alpha and beta chains hydrolyzed, but the gamma-gamma chain not affected); Crotalus atrox [Tu 2004]
- Fibrinogen + H2O -> ? (Aalpha and Bbeta chains readily hydrolyzed, but gamma chain resistant to hydrolysis); Crotalus atrox [Tu 2004]
- Human fibrinogen + H2O -> ? (gamma chain is not hydrolyzed); Crotalus atrox [Willis 1988, Baker 1995]
- Human fibrinogen + H2O -> ? (hydrolysis of Aalpha and Bbeta chain, cleavage pattern different from thrombin cleavage pattern); Crotalus atrox [Willis 1988]
- Oxidized insulin B-chain + H2O -> ?; Crotalus atrox [Tu 2004]
- Oxidized insulin B-chain -> ? (cleavage of His5-Leu6, Ser9-His10, His10-Leu11, Ala14-Leu15, Tyr16-Leu17); Crotalus atrox [Willis 1988]

Metals and ions:
- Ca2+ (0.3 mol/mol enzyme); Crotalus atrox [Willis 1988]
- K+ (1 mol/mol enzyme); Crotalus atrox [Willis 1988]
- Zn2+ (class I zinc metalloproteinase, contains 1 mol zinc/mol enzyme, no activation by added Zn2+); Crotalus atrox [Willis 1988]
- Zn2+ (zinc-binding sequence); Crotalus atrox [Baker 1995]

Inhibitors (-):
- no inhibition by aprotinin, PMSF or soybean trypsin inhibitor; Crotalus atrox [Willis 1988]
- alpha2-Macroglobulin; Crotalus atrox [Willis 1988]
- EDTA (Zn2+ protects); Crotalus atrox [Willis 1988]

Specific activity:
- 1.67 mg fibrinogen/min mg enzyme; Crotalus atrox [Willis 1988]

Source tissue:
- venom; Crotalus atrox [Willis 1988, Baker 1995, Tu 2004]

Subunits:
- x * 23500, Crotalus atrox, SDS-PAGE; Crotalus atrox [Willis 1988]

Molecular weight:
- amino acid composition; Crotalus atrox [Willis 1988]
- amino acid sequence; Crotalus atrox [Baker 1995]
- 23500 Da (sequence analysis); Crotalus atrox [Tu 2004]
- 23500 Da (x * 23500, Crotalus atrox, SDS-PAGE); Crotalus atrox [Willis 1988]

pH optimum:
- pI: 9.6; Crotalus atrox [Willis 1988]
- 9; Crotalus atrox [Willis 1988]

Temperature optimum:
- 37 °C (assay at); Crotalus atrox [Willis 1988, Baker 1995]
- 55 °C; Crotalus atrox [Willis 1988]

pH stability:
- 11 (inactivation); Crotalus atrox [Willis 1988]

Thermal stability:
- 70 °C (inactivation); Crotalus atrox [Willis 1988]

Cloning:
- Crotalus atrox, expressed in Escherichia coli; Crotalus atrox [Baker 1995]

Purification:
- by cellulose column chromatography; Crotalus atrox [Tu 2004]
- from lyophilized crude venom; Crotalus atrox [Willis 1988]

Application:
- medicine (no necrosis or hemorrhage, thrombolysis); Crotalus atrox [Tu 2004]

Names used:
- Crotalus atrox fibrinogenase; Crotalus atrox [Tu 2004]
- Crotalus atrox nonhemorrhagic metalloendopeptidase; Crotalus atrox [Tu 2004]

References:
[Willis 1988] Willis, T.W.; Tu, A.T. Purification and biochemical characterization of atroxase, a nonhemorrhagic fibrinolytic protease from western diamondback rattlesnake venom (1988), Biochemistry, 27, 4769-4777.
[Baker 1995] Baker, B.J.; Wongvibulsin, S.; Nyborg, J.; Tu, A.T. Nucleotide sequence encoding the snake venom fibrinolytic enzyme atroxase obtained from a Crotalus atrox venom gland cDNA library (1995), Arch. Biochem. Biophys., 317, 357-364.
[Tu 2004] Tu, A.T. Atroxase (2004), Handbook Of Proteolytic Enzymes(Barrett,A. J. ,Rawlings,N. D. ,Woessner,J. F. ,Eds. )Academic Press, 1, 677-678.